Candidate Homo sapiens genes, from OCR of the figure and alias matching: IFNG, TYK2, STAT1

Caption: Illustrative model of the IFN signal transduction pathway. Binding of interferons (IFNs) to their respective receptors induces the activity of JAK kinases and tyrosine phosphorylation of STAT molecules as described in the text. The activated STAT-containing transcription factors, IFN stimulated gene factor 3 (ISGF3), and the IFN-γ activated factor (GAF) translocate to the nucleus and bind to the IFN stimulated response element (ISRE) or the γ activated site (GAS) in the promoters of inducible genes.
Paper: Signal Transduction and Activation of Gene Transcription by Interferons. Kimberly C. Gilmour, et al. Gene Expr. 1995;5(1):1-18. PMC6138031, FIG. 2
Pathway figure: Illustrative model of the IFN signal transduction pathway
